Organism: Homo sapiens

Regulation collected from pathway and interaction resources:
AR (Androgen receptor) regulates transcription of [this gene product] [TransmiR; PMID 28598253]
EGR1 (Early growth response protein 1) regulates transcription of [this gene product] [TransmiR; PMID 20811575]
MYC (Myc proto-oncogene protein) induces transcription of [this gene product] [TransmiR; PMID 22431589]
NFE2L2 (Nuclear factor erythroid 2-related factor 2) regulates transcription of [this gene product] [TransmiR; PMID 22581777]
NKX2-1 (Homeobox protein Nkx-2.1) induces transcription of [this gene product] [TransmiR; PMID 23625920]
TTF1 (Transcription termination factor 1) induces transcription of [this gene product] [TransmiR; PMID 23625920]

Target: hsa-miR-32-5p
Identifier: MIMAT0000090